Epha2 (MGI:MGI:95278)
Organism: Mus musculus
Type: Gene Ontology causal activity model

Annotated activities:
- Epha2 acts causally upstream of or within negative regulation of lymphangiogenesis [mutant phenotype: PMID 19443703]
- Epha2 acts causally upstream of or within blood vessel development [mutant phenotype: PMID 11287184]
- Epha2 acts causally upstream of or within ephrin receptor signaling pathway [direct assay: PMID 14988728]
- Epha2 acts causally upstream of or within post-anal tail morphogenesis [mutant phenotype: PMID 11287184]
- Epha2 acts causally upstream of or within pericyte cell differentiation [mutant phenotype: PMID 19443703]
- Epha2 acts causally upstream of or within negative regulation of angiogenesis [mutant phenotype: PMID 19443703]
- Epha2 acts causally upstream of or within notochord cell development [mutant phenotype: PMID 11287184]
- Epha2 acts causally upstream of or within blood vessel endothelial cell proliferation involved in sprouting angiogenesis [mutant phenotype: PMID 19443703]
- Epha2 acts causally upstream of or within neural tube development [mutant phenotype: PMID 11287184]
- Epha2 acts causally upstream of or within notochord formation [mutant phenotype: PMID 11287184]
- Epha2 acts causally upstream of or within negative regulation of chemokine production [mutant phenotype: PMID 19443703]
- Epha2 acts causally upstream of or within notochord morphogenesis [mutant phenotype: PMID 11287184]
- Epha2 acts causally upstream of or within defense response to Gram-positive bacterium [mutant phenotype: PMID 19443703]
- Epha2 acts causally upstream of or within skeletal system development [mutant phenotype: PMID 11287184]
- Epha2 acts causally upstream of or within neuron differentiation (occurs in forebrain; results in acquisition of features of CNS neuron (sensu Vertebrata)) [direct assay: PMID 15145949]
- Epha2 acts causally upstream of or within blood vessel morphogenesis [mutant phenotype: PMID 19443703]
- Epha2 acts causally upstream of or within negative regulation of cytokine production [mutant phenotype: PMID 19443703]
- Epha2 acts causally upstream of or within inflammatory response [mutant phenotype: PMID 19443703]
- Epha2 acts causally upstream of or within vasculogenesis [mutant phenotype: PMID 11287184]
- Epha2 acts causally upstream of or within axial mesoderm formation [mutant phenotype: PMID 11287184]
Other statements:
- CNS neuron (sensu Vertebrata)
- Epha2 (located in cell surface) [direct assay: PMID 27733379]